3-isomangostin
Homo sapiens, Comparative Toxicogenomics Database, MeSH C114655

Effects on cell and tissue processes:
- 3-isomangostin results in decreased cellular metabolic process, in MDA-MB-231 Cells (PMID 32691623)
- 3-isomangostin results in decreased cellular metabolic process, in Prostate, Cell Line, Tumor (PMID 32691623)
